8 reactions in ModelSEED biochemistry, ordered through shared intermediates.

1. rxn00395 | L-Arginine iminohydrolase | H2O + L-Arginine => NH3 + Citrulline | EC 3.5.3.6
2. rxn00465 | L-Citrulline N5-carbamoyldihydrolase | H2O + 2 H+ + Citrulline => CO2 + NH3 + Ornithine | EC 3.5.1.20
3. rxn00467 | L-Ornithine:2-oxo-acid aminotransferase | 2-Oxoglutarate + Ornithine <=> L-Glutamate + L-Glutamate5-semialdehyde | EC 2.6.1.13
4. rxn02374 | R03314 | L-Glutamate5-semialdehyde <=> H2O + H+ + 1-Pyrroline-5-carboxylate
5. rxn00929 | L-Proline:NAD+ 5-oxidoreductase | NADH + 2 H+ + 1-Pyrroline-5-carboxylate => NAD + L-Proline | EC 1.5.1.2; dG'0 -5.7 +/- 2.1 kcal/mol (dGPredictor)
6. rxn20650 | proline oxidase | L-Proline + NAD-P-OR-NOP <=> 2 H+ + 1-Pyrroline-5-carboxylate + NADH-P-OR-NOP | EC 1.5.1.2
7. rxn00931 | L-Proline:NADP+ 5-oxidoreductase | NADPH + 2 H+ + 1-Pyrroline-5-carboxylate => NADP + L-Proline | EC 1.5.1.2; dG'0 -6.0 +/- 0.0 kcal/mol (openTECR)
8. rxn01019 | Carbamoyl-phosphate:L-ornithine carbamoyltransferase | Ornithine + Carbamoylphosphate <=> Phosphate + H+ + Citrulline | EC 2.1.3.3; dG'0 -7.1 +/- 0.0 kcal/mol (openTECR)

Name of this MetaCyc pathway: L-proline biosynthesis II (from arginine)
Classes: L-proline Biosynthesis; Proteinogenic Amino Acid Biosynthesis; Amino Acid Biosynthesis